Nogo-potassium channel complex

Organism: Homo sapiens

Subunits
Contactin-associated protein 1 (CNTNAP1, UniProt P78357). Seems to play a role in the formation of functional distinct domains critical for saltatory conduction of nerve impulses in myelinated nerve fibers. Seems to demarcate the paranodal region of the axo-glial junction. In association with contactin may have a role in the signaling between axons and myelinating glial cells.
Potassium voltage-gated channel subfamily A member 1 (KCNA1, UniProt Q09470). Mediates the voltage-dependent potassium ion permeability of excitable membranes. Assuming opened or closed conformations in response to the voltage difference across the membrane, the protein forms a potassium-selective channel through which potassium ions may pass in accordance with their electrochemical gradient
Potassium voltage-gated channel subfamily A member 2 (KCNA2, UniProt P16389). Voltage-gated potassium channel that mediates transmembrane potassium transport in excitable membranes, primarily in the brain and the central nervous system, but also in the cardiovascular system. Prevents aberrant action potential firing and regulates neuronal output. Forms tetrameric potassium-selective channels through which potassium ions pass in accordance with their electrochemical gradient. The channel alternates between opened and closed conformations in response to the voltage difference across the membrane (PubMed:19912772, PubMed:8495559, PubMed:11211111, PubMed:23769686). Can form functional homotetrameric channels and heterotetrameric channels that contain variable proportions of KCNA1, KCNA2, KCNA4, KCNA5, KCNA6, KCNA7, and possibly other family members as well; channel properties depend on the type of alpha subunits that are part of the channel (PubMed:8495559, PubMed:20220134). Channel properties are modulated by cytoplasmic beta subunits that regulate the subcellular location of the alpha subunits and promote rapid inactivation of delayed rectifier potassium channels. In vivo, membranes probably contain a mixture of heteromeric potassium channel complexes, making it difficult to assign currents observed in intact tissues to any particular potassium channel family member. Homotetrameric KCNA2 forms a delayed-rectifier potassium channel that opens in response to membrane depolarization, followed by slow spontaneous channel closure (PubMed:19912772, PubMed:23769686). In contrast, a heteromultimer formed by KCNA2 and KCNA4 shows rapid inactivation (PubMed:8495559). Regulates neuronal excitability and plays a role as pacemaker in the regulation of neuronal action potentials (By similarity). KCNA2-containing channels play a presynaptic role and prevent hyperexcitability and aberrant action potential firing (By similarity). Response to toxins that are selective for KCNA2-containing potassium channels suggests that in Purkinje cells, dendritic subthreshold KCNA2-containing potassium channels prevent random spontaneous calcium spikes, suppressing dendritic hyperexcitability without hindering the generation of somatic action potentials, and thereby play an important role in motor coordination (By similarity). Plays a role in the induction of long-term potentiation of neuron excitability in the CA3 layer of the hippocampus (By similarity). May function as down-stream effector for G protein-coupled receptors and inhibit GABAergic inputs to basolateral amygdala neurons (By similarity). May contribute to the regulation of neurotransmitter release, such as gamma-aminobutyric acid (GABA) (By similarity). Contributes to the regulation of the axonal release of the neurotransmitter dopamine (By similarity). Reduced KCNA2 expression plays a role in the perception of neuropathic pain after peripheral nerve injury, but not acute pain (By similarity). Plays a role in the regulation of the time spent in non-rapid eye movement (NREM) sleep (By similarity).
Reticulon-4 (RTN4, UniProt Q9NQC3). Developmental neurite growth regulatory factor with a role as a negative regulator of axon-axon adhesion and growth, and as a facilitator of neurite branching. Regulates neurite fasciculation, branching and extension in the developing nervous system. Involved in down-regulation of growth, stabilization of wiring and restriction of plasticity in the adult CNS. Regulates the radial migration of cortical neurons via an RTN4R-LINGO1 containing receptor complex (By similarity). Isoform 2 reduces the anti-apoptotic activity of Bcl-xl and Bcl-2. This is likely consecutive to their change in subcellular location, from the mitochondria to the endoplasmic reticulum, after binding and sequestration. Isoform 2 and isoform 3 inhibit BACE1 activity and amyloid precursor protein processing.